Pathway figure: Putative suppressive pathway of Pj-ME in displaying its anti-inflammatory response
Paper: Protium javanicum Burm. Methanol Extract Attenuates LPS-Induced Inflammatory Activities in Macrophage-Like RAW264.7 Cells. Akash Ahujaa, et al. Evid Based Complement Alternat Med. 2019;2019:2910278. PMC6500672, F5
Text mining of the figure suggests these Homo sapiens genes: TLR4, MYD88, SYK, SRC, STAT3

Caption: Putative suppressive pathway of Pj-ME in displaying its anti-inflammatory response. It is considered that Pj-ME targets the activation of protein tyrosine kinases such as JAK and Src and Syk linked to the activation of intracellular signaling pathway for the nuclear translocation of NF-κBand STAT3. Suppression of this pathway leads to the downregulation of iNOS-mediated NO production and the expression of other cytokines such as NO and IL-6.
